Regulon: HTCS_Fru regulon
Species: Bacteroides plebeius DSM 17135
Database: RegPrecise 3
Biological process: Fructosides utilization; Fructose utilization
Effector: Fructose
Regulator family: [Other]
Regulator locus tag: BACPLE_03874
Regulog: HTCS_Fru - Bacteroidaceae
Regulator type: Transcription factor
Size: 9 genes in 2 operons
Method: comparative genomics reconstruction; positions are relative to the first gene's start codon

Regulated operons:
- susC_Fru-1-susD_Fru-1-scrB. Site: GCAACATAA-(12)-GAAACATTT at -125 (score 8). Genes: susC_Fru-1 (BACPLE_03866): TonB-dependent outer membrane transporter for fructan oligosaccharides; susD_Fru-1 (BACPLE_03867): Outer membrane polysaccharide binding protein for fructan oligosaccharides; scrB (BACPLE_03868): Levanase (2,6-beta-D-fructofuranosidase) (EC 3.2.1.65).
- BF3178-scrL-galA-fruP-fruK-HTCS_Fru. Site: GAAACAATA-(12)-GCAACATTC at -115 (score 7). Genes: BF3178 (BACPLE_03869): Predicted fructan specific TonB-dependent receptor; scrL (BACPLE_03870): Sucrose-6-phosphate hydrolase (EC 3.2.1.26); galA (BACPLE_03871): Alpha-galactosidase (EC 3.2.1.22); fruP (BACPLE_03872): Predicted fructose transporter; fruK (BACPLE_03873): Fructokinase (EC 2.7.1.4); HTCS_Fru (BACPLE_03874): Fructans utilization transcriptional hybrid regulator/sensor kinase, AraC family HTH.
